Diversion of the existing plastid terpenoid pathway leading to carotenoids into the production of S-linalool in ripening tomatoes by the expression of the C
Enhanced Levels of the Aroma and Flavor Compound  S-Linalool by Metabolic Engineering of the Terpenoid Pathway in Tomato Fruits. Efraim Lewinsohn, et al. Plant Physiol. 2001 Nov;127(3):1256-1265. PMC129293, F1

Diversion of the existing plastid terpenoid pathway leading to carotenoids into the production of S-linalool in ripening tomatoes by the expression of the C. breweri LIS transgene. DOXP, Deoxy-d-xylulose 5-phosphate; GPPS, geranyl diphosphate synthase; GGPPS, geranylgeranyl diphosphate synthase.
